Dkk1-Lrp6-Kremen2 complex
Mus musculus, CORUM

Functions: regulation of Wnt signaling pathway
Purification: coimmunoprecipitation
Reference: PMID 12050670

Subunits (3):
- Kremen2 (kringle containing transmembrane protein 2): Kremen protein 2
- Dkk1 (dickkopf WNT signaling pathway inhibitor 1): Dickkopf-related protein 1 
- Lrp6 (low density lipoprotein receptor-related protein 6): Low-density lipoprotein receptor-related protein 6
